# AT1G32360 regulon

Organism: Arabidopsis thaliana
Source: AGRIS AtRegNet

Targets (1):
- VND7 (AT1G71930), vascular related NAC-domain protein 7: direct, Taylor-Teeples et al. 2014, PMID 25533953

Regulator gene: Zinc finger (CCCH-type) family protein
